Ortholog: PR domain zinc finger protein 5
KEGG ortholog K22534
Symbol: PRDM5
EC: 2.1.1.-

Diseases
  Brittle cornea syndrome (H01902)

Functional classification
  KEGG Orthology (KO) > Brite Hierarchies > Protein families: genetic information processing > Transcription factors
  Transcription factors > Eukaryotic type > Zinc finger > Cys2His2 PRDM

Genes in model organisms
  Homo sapiens (human): PRDM5
  Mus musculus (house mouse): Prdm5
  Rattus norvegicus (rat): Prdm5
  Danio rerio (zebrafish): prdm5

References
  Deng Q and Huang S. PRDM5 is silenced in human cancers and has growth suppressive activities. Oncogene 23:4903-10 (2004) PMID:15077163
